Caption: A) Concept of metabolic RNA labeling. Nucleosides with small modifications are taken up by cells and enter the salvage pathway to NTPs. After incorporation into different types of RNA during transcription or by PAPS, click chemistry is used for (fluorescent) labeling. B). Nucleosides successfully used for RNA metabolic labeling. Abbreviations: EU: 5-ethynyluridine, EA: 2-ethynyladenosine, N6pA: N -propargyl-adenosine, 5VU: 5-vinyluridine, 2VA: 2-vinyladenosine, 7-dVA: 7-deaza-7-vinyl-adenosine, 2′-azA: 2′-azido-2′-deoxy-adenosine. Arrows indicate uptake of nucleosides and export of RNA.
Paper: Covalent Labeling of Nucleic Acids. Nils Klöcker, et al. Chem Soc Rev. ;49(23):8749-8773. PMC7116832, F16
Pathway figure: A) Concept of metabolic RNA labeling
